Xylulose-5-phosphate/phosphate translocator (Xylulose 5-phosphate/phosphate translocator, chloroplastic, XPT, UniProt Q9LF61)

Organism: Arabidopsis thaliana

Function
Sugar phosphate/phosphate translocator that transports inorganic phosphate, triose phosphate, 3-phosphoglycerate, xylulose 5-phosphate (Xul-5-P) and to a lesser extent ribulose 5-phosphate. Does not transport ribose 5-phosphate or hexose phosphates. Provides cytosolic Xul-5-P to the chloroplast, where it is used as an intermediate in the plastidic pentose phosphate pathways.

Transport
Xylulose 5-phosphate: Cytosol <= Chloroplast; transporter in Chloroplast
D-Ribulose 5-phosphate: Cytoplasm => Chloroplast; transporter in Chloroplast
D-Ribulose 5-phosphate: Cytosol => Chloroplast; transporter in Chloroplast